MNXR202278: reaction in the MetaNetX namespace

Reaction: 3 reduced [NADPH--hemoprotein reductase] + eburicol + 3 O2 = 3 oxidized [NADPH--hemoprotein reductase] + 14-demethyleburicol + formate + 4 H2O
Not balanced or not checked.
Compounds:
- reduced [NADPH--hemoprotein reductase] (MNXM1090405; rheaG:11964)
- eburicol (MNXM726256; chebi:70315), C31H52O, charge 0, SMILES C=C(CC[C@@H](C)[C@H]1CC[C@@]2(C)C3=C(CC[C@]12C)[C@@]1(C)CC[C@H](O)C(C)(C)[C@@H]1CC3)C(C)C
- O2 (MNXM735438; chebi:15379), O2, charge 0, SMILES O=O
- oxidized [NADPH--hemoprotein reductase] (MNXM1090406; rheaG:11965)
- 14-demethyleburicol (MNXM1378754; chebi:194330), C30H48O, charge 0, SMILES C=C(CC[C@@H](C)[C@H]1CC=C2C3=C(CC[C@@]21C)[C@@]1(C)CC[C@H](O)C(C)(C)[C@@H]1CC3)C(C)C
- formate (MNXM39; chebi:15740), CHO2, charge -1, SMILES [H]C(=O)[O-]
- H2O (WATER; mnx:WATER), H2O, charge 0, SMILES [H]O[H]

The same reaction in each source database:
- Rhea 75439: eburicol + 3 reduced [NADPH--hemoprotein reductase] + 3 O2 = 14-demethyleburicol + formate + 3 oxidized [NADPH--hemoprotein reductase] + 4 H2O + 4 H(+)
